CMP-KDO biosynthesis (BRENDA pathway; reactions matched in BKMS-react)

1. D-Arabinose 5-phosphate = D-ribulose 5-phosphate
   enzyme: arabinose-5-phosphate isomerase (EC 5.3.1.13) [Escherichia coli K-12 gutQ, kdsD; Arabidopsis thaliana SETH3]
   note: natural substrates
   ids: KEGG R01530; MetaCyc DARAB5PISOM-RXN; SABIO-RK 1696; BRENDA BR222
2. phosphoenolpyruvate + D-arabinose 5-phosphate + H2O = 3-deoxy-D-manno-octulosonate 8-phosphate + phosphate
   enzyme: 3-deoxy-7-phosphoheptulonate synthase (EC 2.5.1.54) [Saccharomyces cerevisiae S288C ARO3, ARO4; Escherichia coli K-12 aroF, aroG, aroH; Arabidopsis thaliana DHS1, DHS2; Bacillus subtilis subsp. subtilis str. 168 aroA]; 3-deoxy-8-phosphooctulonate synthase (EC 2.5.1.55) [Escherichia coli K-12 kdsA; Arabidopsis thaliana KDSA1, KDSA2]
   note: KdsA; natural substrates
   ids: KEGG R03254; SABIO-RK 3075; BRENDA BR47464
3. CTP + 3-deoxy-D-manno-octulosonate = diphosphate + CMP-3-deoxy-D-manno-octulosonate
   enzyme: 3-deoxy-manno-octulosonate cytidylyltransferase (EC 2.7.7.38) [Escherichia coli K-12 kdsB; Arabidopsis thaliana KDSB]
   note: KdsB; natural substrates
   ids: KEGG R03351; MetaCyc CPM-KDOSYNTH-RXN; SABIO-RK 3158; BRENDA BR48080
4. 3-deoxy-alpha-D-manno-octulopyranosonate + O2 = 3,8-dideoxy-8-oxo-alpha-D-manno-octulosonate + H2O2
   enzyme: 3-deoxy-alpha-D-manno-octulosonate 8-oxidase (EC 1.1.3.48)
   note: natural substrates
   ids: MetaCyc RXN-16746; BRENDA BR51341
5. 8-amino-3,8-dideoxy-alpha-D-manno-octulosonate + 2-oxoglutarate = 8-dehydro-3-deoxy-alpha-D-manno-octulosonate + L-glutamate
   enzyme: 8-amino-3,8-dideoxy-alpha-D-manno-octulosonate transaminase (EC 2.6.1.109)
   note: natural substrates
   ids: MetaCyc RXN-16747; BRENDA BR51410
6. 3-deoxy-D-manno-octulosonate 8-phosphate + H2O = 3-deoxy-D-manno-octulosonate + phosphate
   enzyme: 3-deoxy-manno-octulosonate-8-phosphatase (EC 3.1.3.45) [Escherichia coli K-12 kdsC]
   note: natural substrates
   ids: KEGG R03350; MetaCyc KDO-8PPHOSPHAT-RXN; SABIO-RK 3157; BRENDA BR48154
Gene names in square brackets are Swiss-Prot proteins with that EC number.